MNXR155146: 3-Methyl-Crotonyl-Glycine Transport, Extracellular

Reaction: 3 Na(+) [side 1] + 3-methylcrotonyl glycine [side 1] + chloride [side 1] = 3 Na(+) [side 2] + 3-methylcrotonyl glycine [side 2] + chloride [side 2]
Mass and charge balanced. Transport between compartments.
Compounds:
- Na(+) (MNXM27; chebi:29101), Na, charge 1, SMILES [Na+]
- 3-methylcrotonyl glycine (MNXM36641; chebi:68499), C7H11NO3, charge 0, SMILES CC(C)=CC(=O)NCC(=O)O
- chloride (MNXM735978; chebi:17996), Cl, charge -1, SMILES [Cl-]

The same reaction in each source database:
- BiGG CE2026te (3-Methyl-Crotonyl-Glycine Transport, Extracellular): Chloride [extracellular] + 3 Sodium [extracellular] + 3-methylcrotonoylglycine [extracellular] = Chloride [cytosol] + 3 Sodium [cytosol] + 3-methylcrotonoylglycine [cytosol]
- VMH CE2026te: 3 Sodium [cytosol] + Chloride [cytosol] + 3-methylcrotonoylglycine [cytosol] => 3 Sodium [extracellular] + Chloride [extracellular] + 3-methylcrotonoylglycine [extracellular]
